PaaR regulon
Burkholderia phymatum STM815, RegPrecise 3

Biological process: Phenylacetic acid degradation
Effector: Phenylacetyl-CoA
Regulator family: TetR
Regulator locus tag: Bphy_2863
Regulog: PaaR - Burkholderia
Regulator type: Transcription factor
Regulation mode: repressor
Size: 13 genes in 3 operons
Method: comparative genomics reconstruction; positions are relative to the first gene's start codon

Regulated operons:
Operon paaZ-paaJ-paaF-paaY-paaK
  Site: ACCAACCAACCGGTCGGTCAAT at -68 (score 6.6)
  paaZ (Bphy_2689): Aldehyde dehydrogenase (EC 1.2.1.3), PaaZ
  paaJ (Bphy_2690): Beta-ketoadipyl CoA thiolase (EC 2.3.1.-)
  paaF (Bphy_2691): Enoyl-CoA hydratase (EC 4.2.1.17)
  paaY (Bphy_2692): thioesterase superfamily protein
  paaK (Bphy_2693): Phenylacetate-coenzyme A ligase (EC 6.2.1.30)
Operon paaG
  Site: ATTGACCGACCGGTTGGTTGGT at -90 (score 6.9)
  paaG (Bphy_2688): Enoyl-CoA hydratase (EC 4.2.1.17)
Operon paaA-paaB-paaC-paaD-paaE-paaW-paaR
  Site: ATTAACCGACCGGACGGTTGGT at -66 (score 6.8)
  paaA (Bphy_2857): Phenylacetate-CoA oxygenase, PaaA subunit
  paaB (Bphy_2858): Phenylacetate-CoA oxygenase, PaaB subunit
  paaC (Bphy_2859): Phenylacetate-CoA oxygenase, PaaC subunit
  paaD (Bphy_2860): Phenylacetate-CoA oxygenase, PaaD subunit
  paaE (Bphy_2861): Probable phenylacetic acid degradation NADH oxidoreductase paaE (EC 1.-.-.-)
  paaW (Bphy_2862): Protein of unknown function DUF3658/DUF1835
  paaR (Bphy_2863): Transcriptional regulator of phenylacetic acid degradation, TetR family
